(2S)-2-amino-3-[(1R,2S,5R,6S)-5-hydroxy-7-oxabicyclo[4.1.0]heptan-2-yl]propanoate (cpd32156) in ModelSEED biochemistry

formula C9H15NO4, charge 0, mass 201.222; SMILES [NH3+][C@@H](C[C@@H]1CC[C@@H](O)[C@@H]2O[C@H]12)C(=O)[O-]; InChIKey YMLXTGCTHGQQKS-TXXZRHAASA-N

Synonyms: (1R,2S,5R,6S)-dihydroanticapsin zwitterion; (2S)-2-azaniumyl-3-[(1R,2S,5R,6S )-5-hydroxy-7-oxabicyclo[4.1.0]heptan-2-yl]propanoate; 3-[(1R,2S,5R,6S)-5-hydroxy-7-oxabicyclo[4.1.0]hept-2-yl]-L-alanine; L-dihydroanticapsin

MetaCyc CPD-17531; ChEBI 84358

Formed in:
- L-Phenylalanine + 3-[(2S,5R)-5-hydroxy-7-oxabicyclo[4.1.0]heptan-2-yl]-2-oxopropanoate <=> Phenylpyruvate + (2S)-2-amino-3-[(1R,2S,5R,6S)-5-hydroxy-7-oxabicyclo[4.1.0]heptan-2-yl]propanoate (rxn42115)
Consumed in:
- NAD + (2S)-2-amino-3-[(1R,2S,5R,6S)-5-hydroxy-7-oxabicyclo[4.1.0]heptan-2-yl]propanoate <=> NADH + H+ + 3-[(1R,2S,6R)-5-oxo-7-oxabicyclo[4.1.0]hept-2-yl]-L-alanine (rxn41949, EC 1.1.1.385)